4-aminobutanoate degradation in Mus musculus (Mouse)

Class: Amino-acid degradation

Member: Succinate-semialdehyde dehydrogenase, mitochondrial, gene Aldh5a1, UniProt Q8BWF0, EC 1.2.1.24
  succinate semialdehyde + NAD(+) + H2O = succinate + NADH + 2 H(+) [RHEA:13217]
  Regulation: Redox-regulated. Inhibited under oxidizing conditions (By similarity).
  Location: Mitochondrion
